MNXR151409: L-3-aminoisobutyrate transaminase, mitochondrial

Reaction: 2-oxoglutarate (MNXM1368744) + (S)-3-amino-2-methylpropanoate (MNXM732376) = 2-methyl-3-oxopropanoate (MNXM305) + L-glutamate (MNXM741173)
Mass and charge balanced.
Compounds:
- 2-oxoglutarate (MNXM1368744; chebi:16810), C5H4O5, charge -2, SMILES O=C([O-])CCC(=O)C(=O)[O-]
- (S)-3-amino-2-methylpropanoate (MNXM732376; chebi:58655), C4H9NO2, charge 0, SMILES C[C@@H](C[NH3+])C(=O)[O-]
- 2-methyl-3-oxopropanoate (MNXM305; chebi:57700), C4H5O3, charge -1, SMILES CC(C=O)C(=O)[O-]
- L-glutamate (MNXM741173; chebi:29985), C5H8NO4, charge -1, SMILES [NH3+][C@@H](CCC(=O)[O-])C(=O)[O-]
EC numbers: 2.6.1.22 ((S)-3-amino-2-methylpropionate transaminase); 2.6.1.40 ((R)-3-amino-2-methylpropionate--pyruvate transaminase)

The same reaction in each source database:
- BiGG 3AIBTm (L-3-aminoisobutyrate transaminase, mitochondrial): 2-Oxoglutarate + L-3-Amino-isobutanoate = L-Glutamate + 2-Methyl-3-oxopropanoate
- Rhea 13993: (S)-3-amino-2-methylpropanoate + 2-oxoglutarate = 2-methyl-3-oxopropanoate + L-glutamate
- ModelSEED rxn02926 (L-3-amino-isobutanoate:2-oxoglutarate aminotransferase; (S)-3-amino-2-methylpropanoate:2-oxoglutarate aminotransferase; (S)-3-amino-2-methylpropionate transaminase; L-3-Amino-isobutanoate:2-oxoglutarate aminotransferase; L-3-aminoisobutyrate transaminase; L-3-aminoisobutyric aminotransferase; R04188; beta-aminobutyric transaminase; beta-aminoisobutyrate-alpha-ketoglutarate transaminase): 2-Oxoglutarate + L-3-Amino-isobutyrate = L-Glutamate + 3-Oxo-2-methylpropanoate
- VMH 3AIBTm: 2-methyl-3-oxopropanoate + L-glutamate => 2-Oxoglutarate + (S)-3-aminoisobutyric acid
